Transport, Mitochondrial in Saccharomyces cerevisiae S288C
Subsystem of iND750, a genome-scale metabolic model of Saccharomyces cerevisiae S288C. It holds 101 reactions and 15 genes.

1. Fatty acyl ACP mitochondrial transport (FA120ACPtm)
   Dodecanoyl-ACP (n-C12:0ACP) [mitochondria] -> Dodecanoyl-ACP (n-C12:0ACP) [cytosol]

2. Fatty acyl ACP mitochondrial transport (FA140ACPtm)
   Myristoyl-ACP (n-C14:0ACP) [mitochondria] -> Myristoyl-ACP (n-C14:0ACP) [cytosol]

3. Fatty acyl ACP mitochondrial transport (FA141ACPtm)
   Cis-tetradec-7-enoyl-[acyl-carrier protein] (n-C14:1) [mitochondria] -> Cis-tetradec-7-enoyl-[acyl-carrier protein] (n-C14:1) [cytosol]

4. Fatty acyl ACP mitochondrial transport (FA160ACPtm)
   Palmitoyl-ACP (n-C16:0ACP) [mitochondria] -> Palmitoyl-ACP (n-C16:0ACP) [cytosol]

5. Fatty acyl ACP mitochondrial transport (FA161ACPtm)
   Cis-hexadec-9-enoyl-[acyl-carrier protein] (n-C16:1) [mitochondria] -> Cis-hexadec-9-enoyl-[acyl-carrier protein] (n-C16:1) [cytosol]

6. Fatty acyl ACP mitochondrial transport (FA180ACPtm)
   Octadecanoyl-ACP (n-C18:0ACP) [mitochondria] -> Octadecanoyl-ACP (n-C18:0ACP) [cytosol]

7. Fatty acyl ACP mitochondrial transport (FA181ACPtm)
   Cis-octadec-11-enoyl-[acyl-carrier protein] (n-C18:1) [mitochondria] -> Cis-octadec-11-enoyl-[acyl-carrier protein] (n-C18:1) [cytosol]

8. Fatty acyl ACP mitochondrial transport (FA182ACPtm)
   Octadecynoyl ACP n C182ACP [mitochondria] -> Octadecynoyl ACP n C182ACP [cytosol]

9. O acetylcarnintine transport into mitochondria via diffusion (ACRNtm)
   O Acetylcarnitine [cytosol] -> O Acetylcarnitine [mitochondria]

10. Acetate transport  mitochondrial (ACtm)
   Acetate [cytosol] <-> Acetate [mitochondria]

11. Adenine reversible transport  mitochondria (ADEtm)
   Adenine [cytosol] <-> Adenine [mitochondria]

12. Arginine mitochondrial transport via proton symport (ARGt2m)
   L-Arginine [cytosol] + H+ [cytosol] <-> L-Arginine [mitochondria] + H+ [mitochondria]

13. Asparagine mitochondrial transport via proton transport (ASNt2m)
   L-Asparagine [cytosol] + H+ [cytosol] <-> L-Asparagine [mitochondria] + H+ [mitochondria]

14. Aspartate mitochondrial transport via proton symport (ASPt2m)
   L-Aspartate [cytosol] + H+ [cytosol] <-> L-Aspartate [mitochondria] + H+ [mitochondria]

15. 2 Dehydro 3 deoxy D arabino heptonate7 phohsphate mitochondrial transport via diffusion (2DDA7Ptm)
   2-Dehydro-3-deoxy-D-arabino-heptonate 7-phosphate [cytosol] <-> 2-Dehydro-3-deoxy-D-arabino-heptonate 7-phosphate [mitochondria]

16. 2 Dehydropantoate mitochondrial transport (2DHPtm)
   2-Dehydropantoate [cytosol] <-> 2-Dehydropantoate [mitochondria]

17. 2MCITtm
   2-Methylcitrate [cytosol] <-> 2-Methylcitrate [mitochondria]

18. 2OMPH 5tm (2OMPH_5tm)
   2-Octaprenyl-6-methoxyphenol (5 repeating units) [cytosol] <-> 2-Octaprenyl-6-methoxyphenol (5 repeating units) [mitochondria]

19. 2 oxoadipate transport out of mitochondria via diffusion (2OXOADPtim)
   2 Oxoadipate [mitochondria] -> 2 Oxoadipate [cytosol]

20. 3  4 hydroxyphenyl pyruvate mitochondrial transport via proton symport (34HPPt2m)
   3-(4-Hydroxyphenyl)pyruvate [cytosol] + H+ [cytosol] <-> 3-(4-Hydroxyphenyl)pyruvate [mitochondria] + H+ [mitochondria]

21. 2 Isopropylmalate transport  diffusion  mitochondrial (3C3HMPtm)
   3-Carboxy-3-hydroxy-4-methylpentanoate [cytosol] <-> 3-Carboxy-3-hydroxy-4-methylpentanoate [mitochondria]

22. 3 Carboxy 4 methyl 2 oxopentanoate transport  diffusion  mitochondrial (3C4MOPtm)
   3-Carboxy-4-methyl-2-oxopentanoate [cytosol] <-> 3-Carboxy-4-methyl-2-oxopentanoate [mitochondria]

23. 3 methyl 2 oxobutanoate transport  diffusion  mitochondrial (3MOBtm)
   3-Methyl-2-oxobutanoate [cytosol] <-> 3-Methyl-2-oxobutanoate [mitochondria]

24. 3 Methyl 2 oxopentanoate transport  diffusion  mitochondrial (3MOPtm)
   (S)-3-Methyl-2-oxopentanoate [cytosol] <-> (S)-3-Methyl-2-oxopentanoate [mitochondria]

25. 3 Octaprenyl 4 hydroxybenzoate mitochondrial transport (3OPHB_5tm)
   3 Hexaprenyl 4 hydroxybenzoate [cytosol] <-> 3 Hexaprenyl 4 hydroxybenzoate [mitochondria]

26. 4 aminobutanal mitochondrial transport via diffusion (4ABUTNtm)
   4-Aminobutanal [cytosol] <-> 4-Aminobutanal [mitochondria]

27. 4 aminobutanoate mitochondrial transport via diffusion (4ABUTtm)
   4-Aminobutanoate [cytosol] <-> 4-Aminobutanoate [mitochondria]

28. 4 Aminobenzoate mitochondrial transport via diffusion (4ABZtm)
   4-Aminobenzoate [cytosol] <-> 4-Aminobenzoate [mitochondria]

29. 4 hydroxy 2 oxoglutarate mitochondrial transport via diffusion (4H2OGLTtm)
   4 Hydroxy 2 oxoglutarate [cytosol] <-> 4 Hydroxy 2 oxoglutarate [mitochondria]

30. 4 Hydroxybenzoate mitochondrial transport (4HBZtm)
   4-Hydroxybenzoate [cytosol] <-> 4-Hydroxybenzoate [mitochondria]

31. Trans 4 hydroxy L proline mitochondrial transport via diffusion (4HPRO_LTtm)
   Trans 4 Hydroxy L proline [cytosol] <-> Trans 4 Hydroxy L proline [mitochondria]

32. 5 Aminolevulinate mitochondrial transport (5AOPtm)
   5-Amino-4-oxopentanoate [cytosol] <-> 5-Amino-4-oxopentanoate [mitochondria]

33. 5MTHFtm
   5-Methyltetrahydrofolate [cytosol] <-> 5-Methyltetrahydrofolate [mitochondria]

34. Indole 3 acetate mitochondrial transport via diffusion (IND3ACtm)
   Indole 3 acetate [cytosol] <-> Indole 3 acetate [mitochondria]

35. Lysine mitochondrial transport via proton symport (LYSt2m)
   H+ [cytosol] + L-Lysine [cytosol] <-> H+ [mitochondria] + L-Lysine [mitochondria]

36. O2 transport  diffusion (O2tm)
   O2 [cytosol] <-> O2 [mitochondria]

37. Oxaloacetate transport  mitochondrial (OAAt2m)
   H+ [cytosol] + Oxaloacetate [cytosol] <-> H+ [mitochondria] + Oxaloacetate [mitochondria]
   Genes: OAC1

38. OCTDP 5tm (OCTDP_5tm)
   All-trans-Octaprenyl diphosphate (5 repeating units) [cytosol] <-> All-trans-Octaprenyl diphosphate (5 repeating units) [mitochondria]

39. Ornithine mitochondrial transport via proton antiport (ORNt3m)
   H+ [cytosol] + Ornithine [mitochondria] <-> H+ [mitochondria] + Ornithine [cytosol]
   Genes: ORT1

40. 2 oxodicarboylate transporter  mitochondrial (OXO2Ctm)
   2-Oxoglutarate [mitochondria] + Oxaloglutarate [cytosol] <-> 2-Oxoglutarate [cytosol] + Oxaloglutarate [mitochondria]
   Genes: ODC1 or ODC2

41. Panthetheine 4  phosphate reversible mitochondrial transport (PAN4Ptm)
   Pantetheine 4'-phosphate [cytosol] <-> Pantetheine 4'-phosphate [mitochondria]

42. Pantothenate mitochondrial transport (PANTtm)
   (R)-Pantoate [cytosol] <-> (R)-Pantoate [mitochondria]

43. Adenosine 3  5  bisphosphate mitochondrial transport (PAPtm)
   Adenosine 3',5'-bisphosphate [cytosol] <-> Adenosine 3',5'-bisphosphate [mitochondria]

44. Phosphatidate reversible transport  mitochondrial  yeast specific (PAtm_SC)
   Phosphatidate yeast specific [cytosol] <-> Phosphatidate yeast specific [mitochondria]

45. Serine mitochondrial transport via proton symport (SERt2m)
   H+ [cytosol] + L-Serine [cytosol] <-> H+ [mitochondria] + L-Serine [mitochondria]

46. S adenosyl L homocysteine reversible transport  mitochondrial (AHCYStm)
   S-Adenosyl-L-homocysteine [cytosol] <-> S-Adenosyl-L-homocysteine [mitochondria]

47. S Adenosyl L methionine reversible transport  mitochondrial (AMETtm)
   S-Adenosyl-L-methionine [cytosol] <-> S-Adenosyl-L-methionine [mitochondria]

48. ADPATP transporter  mitochondrial (ATPtm_H)
   ADP [cytosol] + ATP [mitochondria] + H+ [cytosol] -> ADP [mitochondria] + ATP [cytosol] + H+ [mitochondria]
   Genes: AAC3 or AAC1 or PET9

49. Citrate transport  mitochondrial (CITtbm)
   Citrate [cytosol] + Phosphoenolpyruvate [mitochondria] <-> Citrate [mitochondria] + Phosphoenolpyruvate [cytosol]
   Genes: CTP1

50. Citrate transport  mitochondrial (CITtam)
   Citrate [cytosol] + L-Malate [mitochondria] <-> Citrate [mitochondria] + L-Malate [cytosol]
   Genes: CTP1

51. Citrate transport  mitochondrial (CITtcm)
   Citrate [cytosol] + Isocitrate [mitochondria] <-> Citrate [mitochondria] + Isocitrate [cytosol]
   Genes: CTP1

52. Malate transport  mitochondrial (MALtm)
   L-Malate [cytosol] + Phosphate [mitochondria] <-> L-Malate [mitochondria] + Phosphate [cytosol]
   Genes: DIC1

53. Dicarboxylate transport, mitochondrial (DICtm)
   L-Malate [cytosol] + Succinate [mitochondria] <-> L-Malate [mitochondria] + Succinate [cytosol]
   Genes: DIC1

54. Succinate transport  mitochondrial (SUCCtm)
   Phosphate [mitochondria] + Succinate [cytosol] -> Phosphate [cytosol] + Succinate [mitochondria]
   Genes: DIC1

55. Succinate fumarate transport  mitochondrial (SUCFUMtm)
   Fumarate [mitochondria] + Succinate [cytosol] -> Fumarate [cytosol] + Succinate [mitochondria]
   Genes: SFC1

56. Fumarate reductase  cytosolicmitochondrial (FRDcm), EC 1.3.5.1, 1.3.99.1
   FADH2 [mitochondria] + Fumarate [cytosol] -> FAD [mitochondria] + Succinate [cytosol]
   Genes: FRD1

57. CMP transport, mitochondria (CMPtm)
   CMP [cytosol] <-> CMP [mitochondria]

58. CO2 transport  diffusion   mitochondrial (CO2tm)
   CO2 [cytosol] <-> CO2 [mitochondria]

59. Carnithine acetylcarnithine carrier  mitochondrial (CRNCARtm)
   O Acetylcarnitine [cytosol] + L-Carnitine [mitochondria] -> O Acetylcarnitine [mitochondria] + L-Carnitine [cytosol]
   Genes: CRC1

60. L carnitine transport out of mitochondria via diffusion (CRNtim)
   L-Carnitine [mitochondria] -> L-Carnitine [cytosol]

61. Dihydroxyacetone phosphate transport  mitochondrial (DHAPtm)
   Dihydroxyacetone phosphate [mitochondria] -> Dihydroxyacetone phosphate [cytosol]

62. Dihydrofolate reversible mitochondrial transport (DHFtm)
   7,8-Dihydrofolate [cytosol] <-> 7,8-Dihydrofolate [mitochondria]

63. Dhnpt mitochondrial transport (DHNPTtm), EC 5.1.99.
   Dihydroneopterin [cytosol] <-> Dihydroneopterin [mitochondria]

64. Dihydropteroate mitochondrial transport via diffusion (DHPTtm)
   Dihydropteroate [cytosol] <-> Dihydropteroate [mitochondria]

65. D lactate transport  mitochondrial (D_LACtm)
   H+ [cytosol] + D-Lactate [cytosol] <-> H+ [mitochondria] + D-Lactate [mitochondria]

66. L erythro 4 hydroxyglutamate mitochondrial transport via diffusion (E4HGLUtm)
   L erythro 4 Hydroxyglutamate [cytosol] <-> L erythro 4 Hydroxyglutamate [mitochondria]

67. D erythrose 4 phosphate mtiochondrial transport via diffusion (E4Ptm)
   D-Erythrose 4-phosphate [cytosol] <-> D-Erythrose 4-phosphate [mitochondria]

68. Ethanol transport to mitochondria  diffusion (ETOHtm)
   Ethanol [cytosol] <-> Ethanol [mitochondria]

69. FADFMN antiport (FADFMNtm)
   FAD [cytosol] + FMN [mitochondria] -> FAD [mitochondria] + FMN [cytosol]
   Genes: FLX1

70. Formate mitochondrial transport (FORtm)
   Formate [mitochondria] -> Formate [cytosol]

71. Glycoaldehyde mitochondrial transport (GCALDtm)
   Glycolaldehyde [cytosol] <-> Glycolaldehyde [mitochondria]

72. Amino acid transporter (glu-L), mitochondrial (GLUt2m)
   L-Glutamate [cytosol] + H+ [cytosol] <-> L-Glutamate [mitochondria] + H+ [mitochondria]

73. L glutamate transport into mitochondria via hydroxide ion antiport (GLUt5m)
   L-Glutamate [cytosol] + Hydroxide ion [mitochondria] -> L-Glutamate [mitochondria] + Hydroxide ion [cytosol]

74. Phosphate transport via hydroxide ion symport  mitochondrial (PIt5m)
   Hydroxide ion [mitochondria] + Phosphate [cytosol] <-> Hydroxide ion [cytosol] + Phosphate [mitochondria]
   Genes: PIC2

75. Glycerol 3 phosphate shuttle (GLYC3Ptm)
   Glycerol 3-phosphate [cytosol] -> Glycerol 3-phosphate [mitochondria]

76. Glycine mitochondrial transport via proton symport (GLYt2m)
   Glycine [cytosol] + H+ [cytosol] <-> Glycine [mitochondria] + H+ [mitochondria]

77. Guanosine mitochondrial transport via proton symport (GSNt2m)
   Guanosine [cytosol] + H+ [cytosol] <-> Guanosine [mitochondria] + H+ [mitochondria]

78. Guanine mitochondrial transport via diffusion (GUAtm)
   Guanine [cytosol] <-> Guanine [mitochondria]

79. H2O transport  mitochondrial (H2Otm)
   H2O [cytosol] <-> H2O [mitochondria]

80. Histidine mitochondrial transport via proton symport (HISt2m)
   H+ [mitochondria] + L-Histidine [mitochondria] <-> H+ [cytosol] + L-Histidine [cytosol]

81. Hydroxymethylglutaryl CoA reversible mitochondrial transport (HMGCOAtm)
   Hydroxymethylglutaryl CoA [cytosol] <-> Hydroxymethylglutaryl CoA [mitochondria]

82. Indole 3 acetaldehyde mitochondrial transport via diffusion (ID3ACALDtm)
   Indole 3 acetaldehyde [cytosol] <-> Indole 3 acetaldehyde [mitochondria]

83. Methionine mitochondrial transport via proton symport (METt2m)
   H+ [mitochondria] + L-Methionine [mitochondria] <-> H+ [cytosol] + L-Methionine [cytosol]

84. 5,10-Methylenetetrahydrofolate transport from the cytosol to the mitochondria (MLTHFtm)
   5,10-Methylenetetrahydrofolate [cytosol] <-> 5,10-Methylenetetrahydrofolate [mitochondria]

85. NH3 mitochondrial transport (NH4tm)
   Ammonium [cytosol] <-> Ammonium [mitochondria]

86. NMN mitochondrial transport via proton symport (NMNt2m)
   H+ [cytosol] + NMN [cytosol] <-> H+ [mitochondria] + NMN [mitochondria]

87. Phosphatidylethanolamine mitochondrial transport  yeast specific (PEtm_SC)
   Phosphatidylethanolamine yeast specific [cytosol] <-> Phosphatidylethanolamine yeast specific [mitochondria]

88. Phenylalanine mitochondrial transport via proton symport (PHEt2m)
   H+ [mitochondria] + L-Phenylalanine [mitochondria] <-> H+ [cytosol] + L-Phenylalanine [cytosol]

89. Phosphate transporter  mitochondrial (PIt2m)
   H+ [cytosol] + Phosphate [cytosol] <-> H+ [mitochondria] + Phosphate [mitochondria]
   Genes: MIR1

90. Protoporphyrinogen IX mitochondrial transport (PPPG9tm)
   Protoporphyrinogen IX [cytosol] <-> Protoporphyrinogen IX [mitochondria]

91. L proline transport  mitochondrial (PROtm)
   L-Proline [cytosol] <-> L-Proline [mitochondria]

92. PRPP reversible transport  mitochondrial (PRPPtm)
   5-Phospho-alpha-D-ribose 1-diphosphate [cytosol] <-> 5-Phospho-alpha-D-ribose 1-diphosphate [mitochondria]

93. Phosphatidylserine mitochondrial  transport  yeast specific (PStm_SC)
   Phosphatidylserine yeast specific [cytosol] <-> Phosphatidylserine yeast specific [mitochondria]

94. Pyruvate mitochondrial transport via proton symport (PYRt2m)
   H+ [cytosol] + Pyruvate [cytosol] <-> H+ [mitochondria] + Pyruvate [mitochondria]

95. Quinolinate reversible mitochondrial transport (QULNtm)
   Quinolinate [cytosol] <-> Quinolinate [mitochondria]

96. Riboflavin reversible mitochondrial transport (RIBFLVtm)
   Riboflavin [cytosol] <-> Riboflavin [mitochondria]

97. 5,6,7,8-Tetrahydrofolate transport, diffusion, mitochondrial (THFtm)
   5,6,7,8-Tetrahydrofolate [cytosol] <-> 5,6,7,8-Tetrahydrofolate [mitochondria]

98. Threonine mitochondrial transport via proton symport (THRt2m)
   H+ [cytosol] + L-Threonine [cytosol] <-> H+ [mitochondria] + L-Threonine [mitochondria]

99. Tryptophan mitochondrial transport via proton symport (TRPt2m)
   H+ [cytosol] + L-Tryptophan [cytosol] <-> H+ [mitochondria] + L-Tryptophan [mitochondria]

100. Tyrosine mitochondrial transport via proton symport (TYRt2m)
   H+ [cytosol] + L-Tyrosine [cytosol] <-> H+ [mitochondria] + L-Tyrosine [mitochondria]

101. Valine reversible mitochondrial transport via proton symport (VALt2m)
   H+ [cytosol] + L-Valine [cytosol] <-> H+ [mitochondria] + L-Valine [mitochondria]